Automatic matches of the figure's words to Homo sapiens gene names (unchecked): GYPE, GPI, EEF1A2, PORCN

Caption: Classic model of basal ganglia in normal condition, parkinsonian, and dyskinetic conditions. During LID the different population of striatal cells from direct and indirect circuit are opposite to parkinsonian state. LID would result from a decrease in the inhibitory pathway by striatal neurons in the indirect pathway to the GPe, leading to an inhibitory increment over the STN and consequently reducing STN and GPi/SNr activity. This is facilitated by the increase in the inhibitory striatal activity of GPi by the direct pathway from striatum.
Paper: Clinical Features, Pathophysiology, and Treatment of Levodopa-Induced Dyskinesias in Parkinson's Disease. J. Guridi, et al. Parkinsons Dis. 2012;2012:943159. PMC3483732, F2
Pathway figure: Classic model of basal ganglia in normal condition, parkinsonian, and dyskinetic conditions
